FGF20
Organism: Homo sapiens
Protein name: Fibroblast growth factor 20

Receptors in cell-cell communication lists:
FGFR4 (Fibroblast growth factor receptor 4): listed by Baccin 2019 (via LIANA), CellCall (via LIANA), CellChatDB (via LIANA), CellChatDB v2, CellTalkDB, Cellinker (via LIANA), ConnectomeDB2025, EMBRACE (via LIANA), ICELLNET v2, LIANA consensus, LRdb, NicheNet v1, NicheNet v2, OmniPath ligrecextra, Ramilowski 2015, connectomeDB2020, iTALK; FGF signalling; secreted signaling; Growth factor: FGF family; secreted ligand; literature supported; predicted; stimulation; growth factor; PMID 4393358, 25772309, 26198319, 32196115, 15621532, 16597617
FGFR3 (Fibroblast growth factor receptor 3): listed by CellCall (via LIANA), CellChatDB (via LIANA), CellChatDB v2, CellPhoneDB v5, CellTalkDB, Cellinker (via LIANA), ConnectomeDB2025, ICELLNET v2, LIANA consensus, LRdb, NicheNet v1, NicheNet v2, OmniPath ligrecextra, connectomeDB2020; FGF signalling; secreted signaling; Signaling by Fibroblast growth factor; ligand-receptor; Growth factor: FGF family; secreted ligand; predicted; stimulation; PMID 4393358, 25772309, 16597617
FGFR1 (Fibroblast growth factor receptor 1): listed by CellCall (via LIANA), CellChatDB (via LIANA), CellChatDB v2, CellTalkDB, Cellinker (via LIANA), ConnectomeDB2025, ICELLNET v2, LIANA consensus, LRdb, NicheNet v1, NicheNet v2, OmniPath ligrecextra, connectomeDB2020; FGF signalling; secreted signaling; Growth factor: FGF family; secreted ligand; predicted; stimulation; PMID 4393358, 25772309, 16597617, 15621532, 31276493
FGFR2 (Fibroblast growth factor receptor 2): listed by CellCall (via LIANA), CellChatDB (via LIANA), CellChatDB v2, CellTalkDB, Cellinker (via LIANA), ConnectomeDB2025, ICELLNET v2, LIANA consensus, LRdb, NicheNet v1, NicheNet v2, OmniPath ligrecextra, connectomeDB2020; FGF signalling; secreted signaling; Growth factor: FGF family; secreted ligand; predicted; stimulation; PMID 4393358, 25772309, 16597617, 15621532
PIK3CB (Phosphatidylinositol 4,5-bisphosphate 3-kinase catalytic subunit beta isoform): listed by NicheNet v1; predicted